Phosphatidylglycerophosphatase B (pgpB, b1278, UniProt P0A924) (part 2 of 3)

Organism: Escherichia coli K-12 MG1655

Pathways:
phospholipid biosynthesis CL(14:0/16:1(9Z)/14:0/19:0cycv8c) (PW001041); phospholipid biosynthesis CL(14:0/16:1(9Z)/18:1(9Z)/14:0) (PW001042); phospholipid biosynthesis CL(14:0/16:1(9Z)/19:0cycv8c/14:0) (PW001043); phospholipid biosynthesis CL(14:0/18:1(9Z)/14:0/14:0) (PW001044); phospholipid biosynthesis CL(14:0/18:1(9Z)/14:0/17:0cycw7c) (PW001045); phospholipid biosynthesis CL(14:0/18:1(9Z)/14:0/18:1(9Z)) (PW001046); phospholipid biosynthesis CL(14:0/18:1(9Z)/14:0/19:0cycv8c) (PW001047); phospholipid biosynthesis CL(14:0/18:1(9Z)/17:0cycw7c/14:0) (PW001048); phospholipid biosynthesis CL(14:0/18:1(9Z)/19:0cycv8c/14:0) (PW001049); phospholipid biosynthesis CL(14:0/19:0cycv8c/14:0/17:0cycw7c) (PW001050); phospholipid biosynthesis CL(14:0/19:0cycv8c/14:0/19:0cycv8c) (PW001051); phospholipid biosynthesis CL(14:0/19:0cycv8c/17:0cycw7c/14:0) (PW001052); phospholipid biosynthesis CL(15:0cyclo/14:0/14:0/17:0cycw7c) (PW001053); phospholipid biosynthesis CL(15:0cyclo/14:0/16:1(9Z)/16:1(9Z)) (PW001054); phospholipid biosynthesis CL(15:0cyclo/14:0/17:0cycw7c/14:0) (PW001055); phospholipid biosynthesis CL(15:0cyclo/14:0/17:0cycw7c/17:0cycw7c) (PW001056); phospholipid biosynthesis CL(15:0cyclo/14:0/18:1(9Z)/18:1(9Z)) (PW001057); phospholipid biosynthesis CL(15:0cyclo/14:0/19:0cycv8c/19:0cycv8c) (PW001058); phospholipid biosynthesis CL(15:0cyclo/15:0cyclo/14:0/16:0) (PW001059); phospholipid biosynthesis CL(15:0cyclo/15:0cyclo/14:0/16:1(9Z)) (PW001060); phospholipid biosynthesis CL(15:0cyclo/15:0cyclo/14:0/18:1(9Z)) (PW001061); phospholipid biosynthesis CL(15:0cyclo/15:0cyclo/14:0/19:0cycv8c) (PW001062); phospholipid biosynthesis CL(15:0cyclo/15:0cyclo/16:0/14:0) (PW001066); phospholipid biosynthesis CL(15:0cyclo/15:0cyclo/16:0/16:1(9Z)) (PW001063); phospholipid biosynthesis CL(15:0cyclo/15:0cyclo/16:0/17:0cycw7c) (PW001067); phospholipid biosynthesis CL(15:0cyclo/15:0cyclo/16:0/18:1(9Z)) (PW001069); phospholipid biosynthesis CL(15:0cyclo/15:0cyclo/16:0/19:0cycv8c) (PW001070); phospholipid biosynthesis CL(15:0cyclo/15:0cyclo/16:1(9Z)/14:0) (PW001071); phospholipid biosynthesis CL(15:0cyclo/15:0cyclo/16:1(9Z)/16:0) (PW001072); phospholipid biosynthesis CL(15:0cyclo/15:0cyclo/16:1(9Z)/16:1(9Z)) (PW001068); phospholipid biosynthesis CL(15:0cyclo/15:0cyclo/16:1(9Z)/17:0cycw7c) (PW001073); phospholipid biosynthesis CL(15:0cyclo/15:0cyclo/16:1(9Z)/18:1(9Z)) (PW001074); phospholipid biosynthesis CL(15:0cyclo/15:0cyclo/16:1(9Z)/19:0cycv8c) (PW001075); phospholipid biosynthesis CL(15:0cyclo/15:0cyclo/17:0cycw7c/16:0) (PW001076); phospholipid biosynthesis CL(15:0cyclo/15:0cyclo/17:0cycw7c/16:1(9Z)) (PW001077); phospholipid biosynthesis CL(15:0cyclo/15:0cyclo/17:0cycw7c/17:0cycw7c) (PW001078); phospholipid biosynthesis CL(15:0cyclo/15:0cyclo/17:0cycw7c/18:1(9Z)) (PW001079); phospholipid biosynthesis CL(15:0cyclo/15:0cyclo/17:0cycw7c/19:0cycv8c) (PW001080); phospholipid biosynthesis CL(15:0cyclo/15:0cyclo/18:1(9Z)/14:0) (PW001081); phospholipid biosynthesis CL(15:0cyclo/15:0cyclo/18:1(9Z)/16:1(9Z)) (PW001083); phospholipid biosynthesis CL(15:0cyclo/15:0cyclo/18:1(9Z)/17:0cycw7c) (PW001084); phospholipid biosynthesis CL(15:0cyclo/15:0cyclo/18:1(9Z)/18:1(9Z)) (PW001085); phospholipid biosynthesis CL(15:0cyclo/15:0cyclo/18:1(9Z)/19:0cycv8c) (PW001086); phospholipid biosynthesis CL(15:0cyclo/15:0cyclo/19:0cycv8c/14:0) (PW001087); phospholipid biosynthesis CL(15:0cyclo/15:0cyclo/19:0cycv8c/15:0cyclo) (PW001088); phospholipid biosynthesis CL(15:0cyclo/15:0cyclo/19:0cycv8c/16:0) (PW001089); phospholipid biosynthesis CL(15:0cyclo/15:0cyclo/19:0cycv8c/16:1(9Z)) (PW001090); phospholipid biosynthesis CL(15:0cyclo/15:0cyclo/19:0cycv8c/17:0cycw7c) (PW001091); phospholipid biosynthesis CL(15:0cyclo/15:0cyclo/19:0cycv8c/18:1(9Z)) (PW001092); phospholipid biosynthesis CL(15:0cyclo/15:0cyclo/19:0cycv8c/19:0cycv8c) (PW001093); phospholipid biosynthesis CL(15:0cyclo/16:0/14:0/15:0cyclo) (PW001094); phospholipid biosynthesis CL(15:0cyclo/16:0/15:0cyclo/14:0) (PW001095); phospholipid biosynthesis CL(15:0cyclo/16:0/15:0cyclo/16:1(9Z)) (PW001096); phospholipid biosynthesis CL(15:0cyclo/16:0/15:0cyclo/17:0cycw7c) (PW001097); phospholipid biosynthesis CL(15:0cyclo/16:0/15:0cyclo/18:1(9Z)) (PW001098); phospholipid biosynthesis CL(15:0cyclo/16:0/15:0cyclo/19:0cycv8c) (PW001099); phospholipid biosynthesis CL(15:0cyclo/16:0/16:0/16:0) (PW001100); phospholipid biosynthesis CL(15:0cyclo/16:0/16:0/16:1(9Z)) (PW001102); phospholipid biosynthesis CL(15:0cyclo/16:0/16:0/17:0cycw7c) (PW001103); phospholipid biosynthesis CL(15:0cyclo/16:0/16:0/18:1(9Z)) (PW001104); phospholipid biosynthesis CL(15:0cyclo/16:0/16:0/19:0cycv8c) (PW001105); phospholipid biosynthesis CL(15:0cyclo/16:0/16:1(9Z)/15:0cyclo) (PW001107); phospholipid biosynthesis CL(15:0cyclo/16:0/16:1(9Z)/16:0) (PW001106); phospholipid biosynthesis CL(15:0cyclo/16:0/16:1(9Z)/16:1(9Z)) (PW001108); phospholipid biosynthesis CL(15:0cyclo/16:0/17:0cycw7c/15:0cyclo) (PW001101); phospholipid biosynthesis CL(15:0cyclo/16:0/17:0cycw7c/16:0) (PW001109); phospholipid biosynthesis CL(15:0cyclo/16:0/17:0cycw7c/17:0cycw7c) (PW001110); phospholipid biosynthesis CL(15:0cyclo/16:0/18:1(9Z)/15:0cyclo) (PW001111); phospholipid biosynthesis CL(15:0cyclo/16:0/18:1(9Z)/16:0) (PW001112); phospholipid biosynthesis CL(15:0cyclo/16:0/18:1(9Z)/18:1(9Z)) (PW001113); phospholipid biosynthesis CL(15:0cyclo/16:0/19:0cycv8c/16:0) (PW001115); phospholipid biosynthesis CL(15:0cyclo/16:0/19:0cycv8c/19:0cycv8c) (PW001116); phospholipid biosynthesis CL(15:0cyclo/16:1(9Z)/14:0/15:0cyclo) (PW001117); phospholipid biosynthesis CL(15:0cyclo/16:1(9Z)/14:0/16:1(9Z)) (PW001118); phospholipid biosynthesis CL(15:0cyclo/16:1(9Z)/15:0cyclo/14:0) (PW001119); phospholipid biosynthesis CL(15:0cyclo/16:1(9Z)/15:0cyclo/16:1(9Z)) (PW001120); phospholipid biosynthesis CL(15:0cyclo/16:1(9Z)/15:0cyclo/17:0cycw7c) (PW001121); phospholipid biosynthesis CL(15:0cyclo/16:1(9Z)/15:0cyclo/18:1(9Z)) (PW001122); phospholipid biosynthesis CL(15:0cyclo/16:1(9Z)/15:0cyclo/19:0cycv8c) (PW001123); phospholipid biosynthesis CL(15:0cyclo/16:1(9Z)/16:0/16:0) (PW001124); phospholipid biosynthesis CL(15:0cyclo/16:1(9Z)/16:0/16:1(9Z)) (PW001125); phospholipid biosynthesis CL(15:0cyclo/16:1(9Z)/16:1(9Z)/14:0) (PW001126); phospholipid biosynthesis CL(15:0cyclo/16:1(9Z)/16:1(9Z)/15:0cyclo) (PW001127); phospholipid biosynthesis CL(15:0cyclo/16:1(9Z)/16:1(9Z)/16:0) (PW001128); phospholipid biosynthesis CL(15:0cyclo/16:1(9Z)/16:1(9Z)/16:1(9Z)) (PW001129); phospholipid biosynthesis CL(15:0cyclo/16:1(9Z)/16:1(9Z)/17:0cycw7c) (PW001130); phospholipid biosynthesis CL(15:0cyclo/16:1(9Z)/16:1(9Z)/18:1(9Z)) (PW001131); phospholipid biosynthesis CL(15:0cyclo/16:1(9Z)/16:1(9Z)/19:0cycv8c) (PW001132); phospholipid biosynthesis CL(15:0cyclo/16:1(9Z)/17:0cycw7c/15:0cyclo) (PW001133); phospholipid biosynthesis CL(15:0cyclo/16:1(9Z)/17:0cycw7c/16:1(9Z)) (PW001134); phospholipid biosynthesis CL(15:0cyclo/16:1(9Z)/17:0cycw7c/17:0cycw7c) (PW001135); phospholipid biosynthesis CL(15:0cyclo/16:1(9Z)/18:1(9Z)/15:0cyclo) (PW001136); phospholipid biosynthesis CL(15:0cyclo/16:1(9Z)/18:1(9Z)/16:1(9Z)) (PW001137); phospholipid biosynthesis CL(15:0cyclo/16:1(9Z)/18:1(9Z)/18:1(9Z)) (PW001138); phospholipid biosynthesis CL(15:0cyclo/16:1(9Z)/19:0cycv8c/15:0cyclo) (PW001139); phospholipid biosynthesis CL(15:0cyclo/16:1(9Z)/19:0cycv8c/16:1(9Z)) (PW001140); phospholipid biosynthesis CL(15:0cyclo/16:1(9Z)/19:0cycv8c/19:0cycv8c) (PW001141); phospholipid biosynthesis CL(15:0cyclo/17:0cycw7c/14:0/14:0) (PW001142); phospholipid biosynthesis CL(15:0cyclo/17:0cycw7c/14:0/17:0cycw7c) (PW001143); phospholipid biosynthesis CL(15:0cyclo/17:0cycw7c/15:0cyclo/17:0cycw7c) (PW001144); phospholipid biosynthesis CL(15:0cyclo/17:0cycw7c/16:0/16:0) (PW001145); phospholipid biosynthesis CL(15:0cyclo/17:0cycw7c/16:0/17:0cycw7c) (PW001146); phospholipid biosynthesis CL(15:0cyclo/17:0cycw7c/16:1(9Z)/16:1(9Z)) (PW001147); phospholipid biosynthesis CL(15:0cyclo/17:0cycw7c/16:1(9Z)/17:0cycw7c) (PW001148); phospholipid biosynthesis CL(15:0cyclo/17:0cycw7c/17:0cycw7c)/16:0) (PW001151); phospholipid biosynthesis CL(15:0cyclo/17:0cycw7c/17:0cycw7c/14:0) (PW001149); phospholipid biosynthesis CL(15:0cyclo/17:0cycw7c/17:0cycw7c/15:0cyclo) (PW001150); phospholipid biosynthesis CL(15:0cyclo/17:0cycw7c/17:0cycw7c/16:1(9Z)) (PW001152); phospholipid biosynthesis CL(15:0cyclo/17:0cycw7c/17:0cycw7c/17:0cycw7c) (PW001153); phospholipid biosynthesis CL(15:0cyclo/17:0cycw7c/17:0cycw7c/18:1(9Z)) (PW001154); phospholipid biosynthesis CL(15:0cyclo/17:0cycw7c/17:0cycw7c/19:0cycv8c) (PW001155); phospholipid biosynthesis CL(15:0cyclo/17:0cycw7c/18:1(9Z)/17:0cycw7c) (PW001156); phospholipid biosynthesis CL(15:0cyclo/17:0cycw7c/18:1(9Z)/18:1(9Z)) (PW001157); phospholipid biosynthesis CL(15:0cyclo/17:0cycw7c/19:0cycv8c/17:0cycw7c) (PW001158); phospholipid biosynthesis CL(15:0cyclo/18:1(9Z)/14:0/15:0cyclo) (PW001159); phospholipid biosynthesis CL(15:0cyclo/18:1(9Z)/14:0/18:1(9Z)) (PW001160); phospholipid biosynthesis CL(15:0cyclo/18:1(9Z)/15:0cyclo/14:0) (PW001161); phospholipid biosynthesis CL(15:0cyclo/18:1(9Z)/15:0cyclo/17:0cycw7c) (PW001162); phospholipid biosynthesis CL(15:0cyclo/18:1(9Z)/15:0cyclo/18:1(9Z)) (PW001163); phospholipid biosynthesis CL(15:0cyclo/18:1(9Z)/15:0cyclo/19:0cycv8c) (PW001164); phospholipid biosynthesis CL(15:0cyclo/18:1(9Z)/16:0/16:0) (PW001165); phospholipid biosynthesis CL(15:0cyclo/18:1(9Z)/16:0/18:1(9Z)) (PW001166); phospholipid biosynthesis CL(15:0cyclo/18:1(9Z)/16:1(9Z)/16:1(9Z)) (PW001167); phospholipid biosynthesis CL(15:0cyclo/18:1(9Z)/16:1(9Z)/18:1(9Z)) (PW001168); phospholipid biosynthesis CL(15:0cyclo/18:1(9Z)/17:0cycw7c/15:0cyclo) (PW001169); phospholipid biosynthesis CL(15:0cyclo/18:1(9Z)/17:0cycw7c/17:0cycw7c) (PW001170); phospholipid biosynthesis CL(15:0cyclo/18:1(9Z)/17:0cycw7c/18:1(9Z)) (PW001171); phospholipid biosynthesis CL(15:0cyclo/18:1(9Z)/18:1(9Z)/14:0) (PW001172); phospholipid biosynthesis CL(15:0cyclo/18:1(9Z)/18:1(9Z)/15:0cyclo) (PW001173); phospholipid biosynthesis CL(15:0cyclo/18:1(9Z)/18:1(9Z)/16:0) (PW001174); phospholipid biosynthesis CL(15:0cyclo/18:1(9Z)/18:1(9Z)/16:1(9Z)) (PW001175); phospholipid biosynthesis CL(15:0cyclo/18:1(9Z)/18:1(9Z)/17:0cycw7c) (PW001176); phospholipid biosynthesis CL(15:0cyclo/18:1(9Z)/18:1(9Z)/18:1(9Z)) (PW001177); phospholipid biosynthesis CL(15:0cyclo/18:1(9Z)/18:1(9Z)/19:0cycv8c) (PW001178); phospholipid biosynthesis CL(15:0cyclo/18:1(9Z)/19:0cycv8c/15:0cyclo) (PW001179); phospholipid biosynthesis CL(15:0cyclo/18:1(9Z)/19:0cycv8c/18:1(9Z)) (PW001180); phospholipid biosynthesis CL(15:0cyclo/19:0cycv8c/14:0/15:0cyclo) (PW001182); phospholipid biosynthesis CL(15:0cyclo/19:0cycv8c/14:0/19:0cycv8c) (PW001183); phospholipid biosynthesis CL(15:0cyclo/19:0cycv8c/15:0cyclo/14:0) (PW001184); phospholipid biosynthesis CL(15:0cyclo/19:0cycv8c/15:0cyclo/17:0cycw7c) (PW001187); phospholipid biosynthesis CL(15:0cyclo/19:0cycv8c/15:0cyclo/19:0cycv8c) (PW001188); phospholipid biosynthesis CL(15:0cyclo/19:0cycv8c/16:0/16:0) (PW001189); phospholipid biosynthesis CL(15:0cyclo/19:0cycv8c/16:0/19:0cycv8c) (PW001190); phospholipid biosynthesis CL(15:0cyclo/19:0cycv8c/16:1(9Z)/16:1(9Z)) (PW001191); phospholipid biosynthesis CL(15:0cyclo/19:0cycv8c/16:1(9Z)/19:0cycv8c) (PW001192); phospholipid biosynthesis CL(15:0cyclo/19:0cycv8c/17:0cycw7c/15:0cyclo) (PW001193); phospholipid biosynthesis CL(15:0cyclo/19:0cycv8c/17:0cycw7c/17:0cycw7c) (PW001195); phospholipid biosynthesis CL(15:0cyclo/19:0cycv8c/18:1(9Z)/18:1(9Z)) (PW001196); phospholipid biosynthesis CL(15:0cyclo/19:0cycv8c/18:1(9Z)/19:0cycv8c) (PW001197); phospholipid biosynthesis CL(15:0cyclo/19:0cycv8c/19:0cycv8c/14:0) (PW001198); phospholipid biosynthesis CL(15:0cyclo/19:0cycv8c/19:0cycv8c/15:0cyclo) (PW001199); phospholipid biosynthesis CL(15:0cyclo/19:0cycv8c/19:0cycv8c/16:0) (PW001200); phospholipid biosynthesis CL(15:0cyclo/19:0cycv8c/19:0cycv8c/16:1(9Z)) (PW001201); phospholipid biosynthesis CL(15:0cyclo/19:0cycv8c/19:0cycv8c/18:1(9Z)) (PW001202); phospholipid biosynthesis CL(15:0cyclo/19:0cycv8c/19:0cycv8c/19:0cycv8c) (PW001203); phospholipid biosynthesis CL(16:0/14:0/14:0/14:0) (PW001204); phospholipid biosynthesis CL(16:0/14:0/14:0/16:0) (PW001205); phospholipid biosynthesis CL(16:0/14:0/14:0/16:1(9Z)) (PW001206); phospholipid biosynthesis CL(16:0/14:0/14:0/18:1(9Z)) (PW001207); phospholipid biosynthesis CL(16:0/14:0/14:0/19:0cycv8c) (PW001208); phospholipid biosynthesis CL(16:0/14:0/16:0/14:0) (PW001209); phospholipid biosynthesis CL(16:0/14:0/16:1(9Z)/14:0) (PW001213); phospholipid biosynthesis CL(16:0/14:0/16:1(9Z)/16:1(9Z)) (PW001214); phospholipid biosynthesis CL(16:0/14:0/17:0cycw7c/17:0cycw7c) (PW001215); phospholipid biosynthesis CL(16:0/14:0/18:1(9Z)/14:0) (PW001216); phospholipid biosynthesis CL(16:0/14:0/18:1(9Z)/18:1(9Z)) (PW001217); phospholipid biosynthesis CL(16:0/14:0/19:0cycv8c/14:0) (PW001218); phospholipid biosynthesis CL(16:0/14:0/19:0cycv8c/19:0cycv8c) (PW001219); phospholipid biosynthesis CL(16:0/15:0cyclo/14:0/15:0cyclo) (PW001220); phospholipid biosynthesis CL(16:0/15:0cyclo/15:0cyclo/14:0) (PW001221); phospholipid biosynthesis CL(16:0/15:0cyclo/15:0cyclo/16:1(9Z)) (PW001222); phospholipid biosynthesis CL(16:0/15:0cyclo/15:0cyclo/17:0cycw7c) (PW001223); phospholipid biosynthesis CL(16:0/15:0cyclo/15:0cyclo/18:1(9Z)) (PW001224); phospholipid biosynthesis CL(16:0/15:0cyclo/15:0cyclo/19:0cycv8c) (PW001225); phospholipid biosynthesis CL(16:0/15:0cyclo/16:0/16:0) (PW001226); phospholipid biosynthesis CL(16:0/15:0cyclo/16:0/16:1(9Z)) (PW001227); phospholipid biosynthesis CL(16:0/15:0cyclo/16:0/17:0cycw7c) (PW001228); phospholipid biosynthesis CL(16:0/15:0cyclo/16:0/18:1(9Z)) (PW001229); phospholipid biosynthesis CL(16:0/15:0cyclo/16:0/19:0cycv8c) (PW001230); phospholipid biosynthesis CL(16:0/15:0cyclo/16:1(9Z)/15:0cyclo) (PW001231); phospholipid biosynthesis CL(16:0/15:0cyclo/16:1(9Z)/16:0) (PW001232); phospholipid biosynthesis CL(16:0/15:0cyclo/16:1(9Z)/16:1(9Z)) (PW001235); phospholipid biosynthesis CL(16:0/15:0cyclo/17:0cycw7c/15:0cyclo) (PW001236); phospholipid biosynthesis CL(16:0/15:0cyclo/17:0cycw7c/16:0) (PW001237); phospholipid biosynthesis CL(16:0/15:0cyclo/17:0cycw7c/17:0cycw7c) (PW001238); phospholipid biosynthesis CL(16:0/15:0cyclo/18:1(9Z)/15:0cyclo) (PW001239); phospholipid biosynthesis CL(16:0/15:0cyclo/18:1(9Z)/16:0) (PW001242); phospholipid biosynthesis CL(16:0/15:0cyclo/18:1(9Z)/18:1(9Z)) (PW001243); phospholipid biosynthesis CL(16:0/15:0cyclo/19:0cycv8c/15:0cyclo) (PW001245); phospholipid biosynthesis CL(16:0/15:0cyclo/19:0cycv8c/16:0) (PW001246); phospholipid biosynthesis CL(16:0/15:0cyclo/19:0cycv8c/19:0cycv8c) (PW001247); phospholipid biosynthesis CL(16:0/16:0/14:0/14:0) (PW001250); phospholipid biosynthesis CL(16:0/16:0/14:0/16:1(9Z)) (PW001252); phospholipid biosynthesis CL(16:0/16:0/14:0/17:0cycw7c) (PW001254); phospholipid biosynthesis CL(16:0/16:0/14:0/18:1(9Z)) (PW001255); phospholipid biosynthesis CL(16:0/16:0/14:0/19:0cycv8c) (PW001256); phospholipid biosynthesis CL(16:0/16:0/16:0/17:0cycw7c) (PW001257); phospholipid biosynthesis CL(16:0/16:0/16:0/18:1(9Z)) (PW001258); phospholipid biosynthesis CL(16:0/16:0/16:0/19:0cycv8c) (PW001259); phospholipid biosynthesis CL(16:0/16:0/16:1(9Z)/14:0) (PW001260); phospholipid biosynthesis CL(16:0/16:0/16:1(9Z)/15:0cyclo) (PW001261); phospholipid biosynthesis CL(16:0/16:0/16:1(9Z)/16:0) (PW001264); phospholipid biosynthesis CL(16:0/16:0/16:1(9Z)/16:1(9Z)) (PW001265); phospholipid biosynthesis CL(16:0/16:0/16:1(9Z)/17:0cycw7c) (PW001267); phospholipid biosynthesis CL(16:0/16:0/16:1(9Z)/18:1(9Z)) (PW001268); phospholipid biosynthesis CL(16:0/16:0/16:1(9Z)/19:0cycv8c) (PW001269); phospholipid biosynthesis CL(16:0/16:0/17:0cycw7c/14:0) (PW001270); phospholipid biosynthesis CL(16:0/16:0/17:0cycw7c/15:0cyclo) (PW001271); phospholipid biosynthesis CL(16:0/16:0/17:0cycw7c/16:0) (PW001272); phospholipid biosynthesis CL(16:0/16:0/17:0cycw7c/16:1(9Z)) (PW001273); phospholipid biosynthesis CL(16:0/16:0/17:0cycw7c/17:0cycw7c) (PW001274); phospholipid biosynthesis CL(16:0/16:0/17:0cycw7c/18:1(9Z)) (PW001277); phospholipid biosynthesis CL(16:0/16:0/17:0cycw7c/19:0cycv8c) (PW001278); phospholipid biosynthesis CL(16:0/16:0/18:1(9Z)/14:0) (PW001266); phospholipid biosynthesis CL(16:0/16:0/18:1(9Z)/15:0cyclo) (PW001279); phospholipid biosynthesis CL(16:0/16:0/18:1(9Z)/16:0) (PW001280); phospholipid biosynthesis CL(16:0/16:0/18:1(9Z)/16:1(9Z)) (PW001281); phospholipid biosynthesis CL(16:0/16:0/18:1(9Z)/17:0cycw7c) (PW001282); phospholipid biosynthesis CL(16:0/16:0/18:1(9Z)/18:1(9Z)) (PW001283); phospholipid biosynthesis CL(16:0/16:0/18:1(9Z)/19:0cycv8c) (PW001284); phospholipid biosynthesis CL(16:0/16:0/19:0cycv8c/14:0) (PW001285); phospholipid biosynthesis CL(16:0/16:0/19:0cycv8c/15:0cyclo) (PW001286); phospholipid biosynthesis CL(16:0/16:0/19:0cycv8c/16:0) (PW001287); phospholipid biosynthesis CL(16:0/16:0/19:0cycv8c/16:1(9Z)) (PW001288); phospholipid biosynthesis CL(16:0/16:0/19:0cycv8c/17:0cycw7c) (PW001289); phospholipid biosynthesis CL(16:0/16:0/19:0cycv8c/18:1(9Z)) (PW001290); phospholipid biosynthesis CL(16:0/16:1(9Z)/14:0/14:0) (PW001293); phospholipid biosynthesis CL(16:0/16:1(9Z)/14:0/16:0) (PW001294); phospholipid biosynthesis CL(16:0/16:1(9Z)/14:0/16:1(9Z)) (PW001295); phospholipid biosynthesis CL(16:0/16:1(9Z)/16:0/14:0) (PW001296); phospholipid biosynthesis CL(16:0/16:1(9Z)/16:0/16:1(9Z)) (PW001297); phospholipid biosynthesis CL(16:0/16:1(9Z)/16:0/17:0cycw7c) (PW001303); phospholipid biosynthesis CL(16:0/16:1(9Z)/16:0/18:1(9Z)) (PW001305); phospholipid biosynthesis CL(16:0/16:1(9Z)/16:0/19:0cycv8c) (PW001306); phospholipid biosynthesis CL(16:0/16:1(9Z)/16:1(9Z)/14:0) (PW001307); phospholipid biosynthesis CL(16:0/16:1(9Z)/16:1(9Z)/16:0) (PW001308); phospholipid biosynthesis CL(16:0/16:1(9Z)/16:1(9Z)/16:1(9Z)) (PW001311); phospholipid biosynthesis CL(16:0/16:1(9Z)/16:1(9Z)/17:0cycw7c) (PW001312); phospholipid biosynthesis CL(16:0/16:1(9Z)/16:1(9Z)/18:1(9Z)) (PW001313); phospholipid biosynthesis CL(16:0/16:1(9Z)/17:0cycw7c/16:0) (PW001315)